Ligand: DSCAML1
Organism: Homo sapiens
Protein name: Cell adhesion molecule DSCAML1

Receptors in cell-cell communication lists:
- PTPRM (Receptor-type tyrosine-protein phosphatase mu): listed by Cellinker (via LIANA), ICELLNET v2, NicheNet v2; Cell adhesion; PMID 32822567
- PTPRT (Receptor-type tyrosine-protein phosphatase T): listed by Cellinker (via LIANA), ICELLNET v2, NicheNet v2; Cell adhesion; PMID 32822567
- PTPRK (Receptor-type tyrosine-protein phosphatase kappa): listed by Cellinker (via LIANA), NicheNet v2
- AQP9 (Aquaporin-9): listed by NicheNet v2